Relations between molecules in a Homo sapiens pathway from PathBank.
These relations were computed from reaction records, so a cited paper may support only one of the underlying steps.

AKR1B1 catalyses a step that precedes the step catalysed by ALDOA; SORD [PMID 1420136, 2112546, 2691249, 6870831, 8281941, 9823300 and 10 more].
ALDOA catalyses a step that precedes the step catalysed by AKR1B1; ALDOB [PMID 2469152, 2649152]; FBP1 [PMID 2649152, 8387495]; TPI1 [PMID 999838, 2649152, 3355497, 6434534, 6696436, 7717389 and 2 more].
ALDOB catalyses a step that precedes the step catalysed by ALDOA [PMID 2649152]; FBP1 [PMID 2469152, 8387495]; TPI1 [PMID 999838, 2469152, 2649152, 3355497, 6434534, 6696436 and 3 more].
FBP1 catalyses a step that precedes the step catalysed by MPI [PMID 3080572, 8307007, 8387495, 9382095, 9525984, 9585601 and 4 more]; PFKL.
FCSK catalyses a step that precedes the step catalysed by FPGT [PMID 12056818, 16086588].
FPGT catalyses a step that precedes the step catalysed by GFUS.
GFUS catalyses a step that precedes the step catalysed by FPGT.
GMDS catalyses a step that precedes the step catalysed by GFUS [PMID 8910301, 9525924, 9603974, 23774504, 23922970].
GMPPB catalyses a step that precedes the step catalysed by GMDS [PMID 5946626, 9525924, 9603974, 11082198, 23922970].
KHK catalyses a step that precedes the step catalysed by ALDOA [PMID 2649152, 2996495].
MPI catalyses a step that precedes the step catalysed by PFKL [PMID 22923583]; PMM1 [PMID 8307007, 9070917, 9119384, 9140401, 10980531].
PFKFB1 catalyses a step that precedes the step catalysed by MPI [PMID 3080572, 7574501, 8119488, 8307007, 9525984, 9585601 and 11 more]; PFKL [PMID 2960695, 6444721, 6451249, 7574501, 7825568, 8117307 and 10 more].
PFKL catalyses a step that precedes the step catalysed by ALDOA [PMID 2649152, 2960695, 3355497, 6444721, 6451249, 6696436 and 4 more]; ALDOB [PMID 340460, 2115809, 2469152, 2923620, 2960695, 2996495 and 20 more]; FBP1.
PHPT1 catalyses a step that precedes the step catalysed by KHK, SORD.
PMM1 catalyses a step that precedes the step catalysed by GMPPB [PMID 5946626, 9070917, 9119384, 9140401, 11082198]; MPI.
SORD catalyses a step that precedes the step catalysed by AKR1B1; KHK [PMID 14965227].
TPI1 catalyses a step that precedes the step catalysed by ALDOA [PMID 999838, 2649152]; ALDOB [PMID 999838, 2469152].
beta-D-fructofuranose 2-phosphate is consumed under control of PHPT1.
water is consumed under control of FBP1.
ATP is consumed under control of HK1, PFKL.
GDP-alpha-D-mannose is consumed under control of GMDS.
keto-D-fructose 6-phosphate is consumed under control of MPI, PFKL.
Each of dihydroxyacetone phosphate, glyceraldehyde 3-phosphate is consumed under control of ALDOA, ALDOB, TPI1.
keto-D-fructose 1,6-bisphosphate is consumed under control of ALDOA, FBP1; ALDOB [PMID 6765112, 12626877].
GDP-4-dehydro-6-deoxy-alpha-D-mannose is consumed under control of GFUS [PMID 8910301, 23774504].
GDP-L-fucose is consumed under control of FPGT, GFUS.
D-glucitol is consumed under control of AKR1B1; SORD [PMID 2691249, 6870831, 12962626, 14401391, 14965227, 32367058].
alpha-D-glucose is consumed under control of AKR1B1 [PMID 1420136, 2112546, 8281941, 14401390, 15272156, 18220710].
L-fucopyranose is consumed under control of FCSK.
L-fucopyranose 1-phosphate is consumed under control of FPGT.
beta-D-fructofuranose 2,6-bisphosphate is consumed under control of PFKFB1 [PMID 7574501, 8119488, 10329961, 11029283, 11034341, 11486029 and 3 more].
beta-D-fructofuranose is consumed under control of HK1, SORD; KHK [PMID 2996495, 7833921, 12941785, 16266770, 19237742, 20841500 and 1 more].
D-mannose 1-phosphate is consumed under control of GMPPB, PMM1.
D-mannopyranose is consumed under control of HK1.
beta-D-mannose 6-phosphate is consumed under control of MPI, PMM1.
Each of glyceraldehyde, Fructose 1-phosphate is consumed under control of ALDOA.
beta-D-fructofuranose 2-phosphate is used to produce beta-D-fructofuranose.
water is used to produce keto-D-fructose 6-phosphate, phosphate(3-).
ATP is used to produce ADP, keto-D-fructose 1,6-bisphosphate, keto-D-fructose 6-phosphate.
GDP-alpha-D-mannose is used to produce GDP-4-dehydro-6-deoxy-alpha-D-mannose.
keto-D-fructose 6-phosphate is used to produce ADP, beta-D-mannose 6-phosphate, keto-D-fructose 1,6-bisphosphate.
dihydroxyacetone phosphate is used to produce Fructose 1-phosphate, glyceraldehyde 3-phosphate, keto-D-fructose 1,6-bisphosphate.
keto-D-fructose 1,6-bisphosphate is used to produce dihydroxyacetone phosphate, glyceraldehyde 3-phosphate, keto-D-fructose 6-phosphate, phosphate(3-).
Each of GDP-4-dehydro-6-deoxy-alpha-D-mannose, L-fucopyranose 1-phosphate is used to produce GDP-L-fucose.
GDP-L-fucose is used to produce GDP-4-dehydro-6-deoxy-alpha-D-mannose, L-fucopyranose 1-phosphate.
glyceraldehyde 3-phosphate is used to produce dihydroxyacetone phosphate, keto-D-fructose 1,6-bisphosphate.
D-glucitol is used to produce alpha-D-glucose, beta-D-fructofuranose.
alpha-D-glucose is used to produce D-glucitol [PMID 1420136, 2112546, 8281941, 14401390, 15272156, 18220710].
L-fucopyranose is used to produce L-fucopyranose 1-phosphate.
beta-D-fructofuranose 2,6-bisphosphate is used to produce keto-D-fructose 6-phosphate.
beta-D-fructofuranose is used to produce ADP, D-glucitol, Fructose 1-phosphate, keto-D-fructose 6-phosphate.
D-mannose 1-phosphate is used to produce GDP-alpha-D-mannose, beta-D-mannose 6-phosphate.
D-mannopyranose is used to produce beta-D-mannose 6-phosphate.
beta-D-mannose 6-phosphate is used to produce D-mannose 1-phosphate, keto-D-fructose 6-phosphate.
glyceraldehyde is used to produce Fructose 1-phosphate.
Fructose 1-phosphate is used to produce dihydroxyacetone phosphate, glyceraldehyde.
AKR1B1 controls production of D-glucitol [PMID 1420136, 2112546, 8281941, 9823300, 12071861, 14401390 and 4 more]; alpha-D-glucose.
ALDOA controls production of Fructose 1-phosphate, dihydroxyacetone phosphate, glyceraldehyde, glyceraldehyde 3-phosphate, keto-D-fructose 1,6-bisphosphate.
ALDOB controls production of dihydroxyacetone phosphate, glyceraldehyde 3-phosphate; keto-D-fructose 1,6-bisphosphate [PMID 6765112, 12626877].
FBP1 controls production of keto-D-fructose 6-phosphate, phosphate(3-).
FCSK controls production of L-fucopyranose 1-phosphate.
FPGT controls production of GDP-L-fucose [PMID 16086588]; L-fucopyranose 1-phosphate.
GFUS controls production of GDP-4-dehydro-6-deoxy-alpha-D-mannose; GDP-L-fucose [PMID 8910301, 23774504].
GMDS controls production of GDP-4-dehydro-6-deoxy-alpha-D-mannose [PMID 9525924, 9603974, 23922970].
GMPPB controls production of GDP-alpha-D-mannose.
HK1 controls production of ADP, beta-D-mannose 6-phosphate, keto-D-fructose 6-phosphate.
KHK controls production of Fructose 1-phosphate.
MPI controls production of beta-D-mannose 6-phosphate, keto-D-fructose 6-phosphate.
PFKFB1 controls production of keto-D-fructose 6-phosphate.
PFKL controls production of ADP, keto-D-fructose 1,6-bisphosphate.
PHPT1 controls production of beta-D-fructofuranose.
PMM1 controls production of D-mannose 1-phosphate, beta-D-mannose 6-phosphate.
SORD controls production of D-glucitol [PMID 32367058]; beta-D-fructofuranose.
TPI1 controls production of dihydroxyacetone phosphate, glyceraldehyde 3-phosphate.
water reacts with keto-D-fructose 1,6-bisphosphate.
ATP reacts with beta-D-fructofuranose, keto-D-fructose 6-phosphate.
dihydroxyacetone phosphate reacts with glyceraldehyde, glyceraldehyde 3-phosphate.
GDP-L-fucose reacts with diphosphate(4-).

Genes (18): AKR1B1, ALDOA, ALDOB, FBP1, FCSK, FPGT, GFUS, GMDS, GMPPB, HK1, KHK, MPI, PFKFB1, PFKL, PHPT1, PMM1, SORD, TPI1
Small molecules (24): ADP; ATP; D-glucitol; D-mannopyranose; D-mannose 1-phosphate; Fructose 1-phosphate; GDP-4-dehydro-6-deoxy-alpha-D-mannose; GDP-L-fucose; GDP-alpha-D-mannose; L-fucopyranose; L-fucopyranose 1-phosphate; alpha-D-glucose; beta-D-fructofuranose; beta-D-fructofuranose 2,6-bisphosphate; beta-D-fructofuranose 2-phosphate; beta-D-mannose 6-phosphate; dihydroxyacetone phosphate; diphosphate(4-); glyceraldehyde; glyceraldehyde 3-phosphate; keto-D-fructose 1,6-bisphosphate; keto-D-fructose 6-phosphate; phosphate(3-); water

Pathway: Fructose and Mannose Degradation